Organism: Homo sapiens

Complexes listed under this subunit:
- [this subunit] x2 [PDB; PDB:4is1, PDB:3uk3]

Subunit: ZNF217